GPI
Organism: Homo sapiens
Identifier: P06744
Protein name: Glucose-6-phosphate isomerase

Regulation collected from pathway and interaction resources:
AMFR (E3 ubiquitin-protein ligase AMFR) inhibits GPI [HPMR, HPRD, SIGNOR; PMID 12527360, 16563432, 24810856]
CSNK2A1 (Casein kinase II subunit alpha) inhibits GPI [ACSN, HPRD, HPRD-phos, PhosphoPoint, PhosphoSite, RLIMS-P, SIGNOR, iPTMnet, phosphoELM; PMID 11004567, 15637053]
CSNK2A2 (Casein kinase II subunit alpha') acts on GPI [HPRD, PhosphoPoint, PhosphoSite, phosphoELM; PMID 11004567, 15637053]
HIF1A (Hypoxia-inducible factor 1-alpha) activates GPI [ACSN, Wang; PMID 10823814, 16126909]
EPHA1 (Ephrin type-A receptor 1) acts on GPI [Cellinker; PMID 11741747]
PPM1D (Protein phosphatase 1D) inhibits GPI [SIGNOR; PMID 28185954]
TRIM25 (E3 ubiquitin/ISG15 ligase TRIM25) inhibits GPI [SIGNOR; PMID 24810856]
HIF1A (Hypoxia-inducible factor 1-alpha) regulates transcription of GPI [HTRIdb; PMID 19828020]
Phosphorylation at Ser185 by CSNK2A1 [HPRD, KEA, PhosphoSite, RLIMS-P, SIGNOR; PMID 11004567, 15637053]; CSNK2A2 [KEA; PMID 11004567, 15637053]
Phosphorylation at Ser196 by CSNK2A1 [HPRD, PhosphoSite, phosphoELM]; CSNK2A2 [HPRD, PhosphoSite, phosphoELM]
Binding partners, no direction known: GPI [HINT, HPRD; PMID 12054796, 12573240, 32682158, 15637053]

Intercellular roles and location: adhesion, cell adhesion, extracellular, intracellular, ligand, plasma membrane, secreted